Ortholog: MAM domain-containing glycosylphosphatidylinositol anchor protein
KEGG ortholog K29275
Symbol: MDGA
